ppGpp biosynthesis

Organism: Mycoplasma genitalium G37
Source: MgenCyc 16.0

Identifier: PPGPPMET_PWY
Pathway class: Pathway
